Organism: Homo sapiens

Complexes listed under this subunit:
- [this subunit] x2, UCN3 [PDB; PDB:3n93]
- UCN x4, [this subunit] x4 [PDB; PDB:3n96]
- [this subunit] x4, UCN2 x2 [PDB; PDB:3n95]

Subunit: CRHR2